MNXR146165: L-serine-phosphatidylethanolamine phosphatidyltransferase

Reaction: H(+) (MNXM1) + a phosphatidylserine (MNXM732658) + choline (MNXM90) = a phosphatidylcholine (MNXM726688) + L-serine (MNXM737787)
Mass and charge balanced.
Compounds:
- H(+) (MNXM1; mnx:PROTON), H, charge 1, SMILES [H+]
- a phosphatidylserine (MNXM732658; metacycM:L-1-PHOSPHATIDYL-SERINE), C8H11NO10P*2, charge -1, SMILES [*]C(=O)OC[C@H](COP(=O)([O-])OC[C@H]([NH3+])C(=O)[O-])OC([*])=O
- choline (MNXM90; chebi:15354), C5H14NO, charge 1, SMILES C[N+](C)(C)CCO
- a phosphatidylcholine (MNXM726688; metacycM:PHOSPHATIDYLCHOLINE), C10H19NO8P*2, charge 1, SMILES [*]C(=O)OC[C@H](COP(=O)(O)OCC[N+](C)(C)C)OC([*])=O
- L-serine (MNXM737787; chebi:33384), C3H7NO3, charge 0, SMILES [NH3+][C@@H](CO)C(=O)[O-]
EC numbers: 2.7.8.29 (L-serine-phosphatidylethanolamine phosphatidyltransferase)

The same reaction in each source database:
- MetaCyc RXN-10638: a phosphatidylcholine + L-serine => a phosphatidylserine + choline
